RHEA:23384: cellobiose epimerase

Enzyme classification: EC 5.1.3.11, cellobiose epimerase
Equation: D-cellobiose = beta-D-glucosyl-(1->4)-D-mannopyranose
Left side:
- D-cellobiose [cellobiose]: CHEBI:17057; formula C12H22O11, charge 0; SMILES OC[C@H]1O[C@@H](O[C@H]2[C@H](O)[C@@H](O)C(O)O[C@@H]2CO)[C@H](O)[C@@H](O)[C@@H]1O
Right side:
- beta-D-glucosyl-(1->4)-D-mannopyranose [β-D-glucosyl-(1→4)-D-mannopyranose]: CHEBI:47931; formula C12H22O11, charge 0; SMILES OC[C@H]1O[C@@H](O[C@H]2[C@H](O)[C@H](O)C(O)O[C@@H]2CO)[C@H](O)[C@@H](O)[C@@H]1O
Reaction SMILES (left to right): OC[C@H]1O[C@@H](O[C@H]2[C@H](O)[C@@H](O)C(O)O[C@@H]2CO)[C@H](O)[C@@H](O)[C@@H]1O>>OC[C@H]1O[C@@H](O[C@H]2[C@H](O)[C@H](O)C(O)O[C@@H]2CO)[C@H](O)[C@@H](O)[C@@H]1O
Status: approved, chemically balanced.
Gene Ontology function: GO:0047736 cellobiose epimerase activity
Cross-references: MetaCyc CELLOBIOSE-EPIMERASE-RXN; KEGG R01445

Enzymes curated in Swiss-Prot (6 proteins, 6 organisms):
- Bacteroides fragilis (strain ATCC 25285 / DSM 2151 / CCUG 4856 / JCM 11019 / LMG 10263 / NCTC 9343 / Onslow / VPI 2553 / EN-2): bfce, Cellobiose 2-epimerase (Q5LH66; experimental; PMID:19202279, PMID:21539815)
- Dictyoglomus turgidum (strain DSM 6724 / Z-1310): Dtur_0652, Cellobiose 2-epimerase (B8DZK4; experimental; PMID:22782272)
- Eubacterium cellulosolvens: ce13, Cellobiose 2-epimerase (B3XZI5; experimental; PMID:18710396)
- Hominimerdicola alba (Ruminococcus albus): ce-ne1, Cellobiose 2-epimerase (P0DKY4; experimental; PMID:17612504, PMID:18392616)
- Rhodothermus marinus (Rhodothermus obamensis): ce, Cellobiose 2-epimerase (F8WRK9; experimental; PMID:22056431)
- Hominimerdicola alba (strain ATCC 27210 / DSM 20455 / JCM 14654 / NCDO 2250 / 7) (Ruminococcus albus): Rumal_0019, Cellobiose 2-epimerase (E6UB41; by sequence model)

Literature: PMID:23462136, PMID:6069974, PMID:17612504, PMID:18392616
